Glycolysis in Microcystis aeruginosa (strain NIES-843 / IAM M-2473)

Class: Carbohydrate degradation

Sub-pathway: D-glyceraldehyde 3-phosphate and glycerone phosphate from D-glucose
Step 2 of 4: Glucose-6-phosphate isomerase, gene pgi (MAE_16590), UniProt B0JVE7, EC 5.3.1.9
  alpha-D-glucose 6-phosphate = beta-D-fructose 6-phosphate [RHEA:11816]
  Location: Cytoplasm
  Function: Catalyzes the reversible isomerization of glucose-6-phosphate to fructose-6-phosphate.
  Evidence for the pathway: by sequence model

Sub-pathway: pyruvate from D-glyceraldehyde 3-phosphate
Step 2 of 5: Phosphoglycerate kinase, gene pgk (MAE_43670), UniProt B0JT86, EC 2.7.2.3
  (2R)-3-phosphoglycerate + ATP = (2R)-3-phospho-glyceroyl phosphate + ADP [RHEA:14801]
  Location: Cytoplasm
  Evidence for the pathway: by sequence model
Step 3 of 5: 2,3-bisphosphoglycerate-independent phosphoglycerate mutase, gene gpmI (MAE_32370), UniProt B0JLN5, EC 5.4.2.12
  (2R)-2-phosphoglycerate = (2R)-3-phosphoglycerate [RHEA:15901]
  Cofactors: Mn(2+)
  Evidence for the pathway: by sequence model
Step 4 of 5: Enolase, gene eno (MAE_35090), UniProt B0JMP6, EC 4.2.1.11
  (2R)-2-phosphoglycerate = phosphoenolpyruvate + H2O [RHEA:10164]
  Cofactors: Mg(2+)
  Location: Cytoplasm. Secreted. Cell surface
  Evidence for the pathway: by sequence model
